large subunit ribosomal protein L7/L12
KEGG ortholog K02935
Symbol: RP-L7, MRPL12, rplL

[Pathways]
* Ribosome (map03010)

[Diseases]
* Combined oxidative phosphorylation deficiency (H00891)

[Functional classification]
* KEGG Orthology (KO) > Brite Hierarchies > Protein families: genetic information processing > Ribosome
* Ribosome > Ribosomal proteins > Mitochondria/ Chloroplast > Large subunit
* Ribosome > Ribosomal proteins > Bacteria > Large subunit
* Ribosomal proteins [br01610.html] > Ribosomal proteins in prokaryotes and eukaryotes

[Genes in model organisms]
* Homo sapiens (human): MRPL12
* Mus musculus (house mouse): Mrpl12
* Drosophila melanogaster (fruit fly): mRpL12
* Caenorhabditis elegans (nematode): mrpl-12
* Saccharomyces cerevisiae (budding yeast): MNP1
* Arabidopsis thaliana (thale cress): AT1G70190, AT3G06040, RPL12-A, RPL12-B, RPL12-C, AT4G36420, AT4G37660
* Escherichia coli K-12 MG1655: rplL
* Bacillus subtilis subsp. subtilis 168: rplL
* Rattus norvegicus (rat): Mrpl12
* Danio rerio (zebrafish): mrpl12
* Schizosaccharomyces pombe (fission yeast): mrpl12
* Oryza sativa japonica (Japanese rice): 4328635, 4334016, 4339552, 4339648, 4343966, al1
* Mycobacterium tuberculosis H37Rv: rplL
* Pseudomonas aeruginosa PAO1: rplL
* Synechocystis sp. PCC 6803: rpl12

[Cross-references]
* COG: COG0222
* GO: 0005762 0022625

[References]
* Deroo S et al. Mechanism and rates of exchange of L7/L12 between ribosomes and the effects of binding EF-G. ACS Chem Biol 7:1120-7 (2012) doi:10.1021/cb300081s
* Diaconu M et al. Structural basis for the function of the ribosomal L7/12 stalk in factor binding and GTPase activation. Cell 121:991-1004 (2005) doi:10.1016/j.cell.2005.04.015
